alpha-Tocopherol
Homo, Comparative Toxicogenomics Database, MeSH D024502

Interactions in context:
- alpha-Tocopherol inhibits the reaction [Sulindac promotes the reaction [Bortezomib results in increased phosphorylation of H2AX protein]] (PMID 16033843)

Effects on cell and tissue processes:
- alpha-Tocopherol inhibits the reaction [Sulindac promotes the reaction [Bortezomib results in increased response to oxidative stress]], in Colon, Cell Line, Tumor (PMID 16033843)
